Organism: Homo sapiens
Source: DisGeNet, disease

Members (2):
- PIGA, PIGT

Category: Cold paroxysmal hemoglobinuria